OptFlux repository model iCyn731: hydrogen oxidation II (aerobic, NAD)
Organism: an organism that the file does not name
1 reaction and 5 genes.
The model file names no subsystems; reactions are grouped by the subsystem or pathway that their identifiers have in BiGG, VMH, KEGG or MetaCyc, so a group may be only a fragment of its pathway.

- NAD + H2 -> NADH + H+ in the cytosol. Hydrogen:NAD+ oxidoreductase (EC 1.12.1.2), encoded by (Cyan7425_4046 and Cyan7425_4043) and Cyan7425_4051 and Cyan7425_4053 and Cyan7425_4052.